MNXR178935: TRANS-RXNAVI-26524.ce.brachyexp.L-XYLOSE_L-XYLOSE

Reaction: PMF [side 1] + L-xylose [side 1] = PMF [side 2] + L-xylose [side 2]
Mass and charge balanced. Transport between compartments.
Compounds:
- PMF (MNXM01; mnx:PMF), H, charge 1, SMILES [H+]
- L-xylose (MNXM734858; chebi:17979), C5H10O5, charge 0, SMILES O=C[C@@H](O)[C@H](O)[C@@H](O)CO

The same reaction in each source database:
- ModelSEED rxn29651 (TRANS-RXNAVI-26524.ce.brachyexp.L-XYLOSE_L-XYLOSE): H+ [outside] + C11476 [outside] = H+ [inside] + C11476 [inside]
